2-Ethylidene-1,5-dimethyl-3,3-diphenylpyrrolidine (cpd19184) in ModelSEED biochemistry

formula C20H24N, charge 1, mass 277.0; SMILES C/C=C1/[NH+](C)C(C)CC1(c1ccccc1)c1ccccc1; InChIKey AJRJPORIQGYFMT-RMOCHZDMSA-O

KEGG C16659

Formed in:
- Methadone => 2-Ethylidene-1,5-dimethyl-3,3-diphenylpyrrolidine (rxn39893)
Consumed in:
- 2-Ethylidene-1,5-dimethyl-3,3-diphenylpyrrolidine => EMDP (rxn39894)